DTL (denticleless E3 ubiquitin protein ligase adapter)
Homo sapiens, UbiBrowser, known E3 ligase substrates

E3 family: DWD

Substrates (17):
- CDC6 (cell division cycle 6): PMID 24434580
- CDKN1A (cyclin dependent kinase inhibitor 1A): The DCX(DTL) complex, also named CRL4(CDT2) complex, mediates the polyubiquitination and subsequent degradation of cdt1 and cdkn1a/p21(cip1)
- CDT1 (chromatin licensing and DNA replication factor 1): DCX(DTL) plays a role in PCNA-dependent polyubiquitination of CDT1 and MDM2-dependent ubiquitiantion of TP53 in response to radiation-induced DNA damage and during DNA replication
- CHEK1 (checkpoint kinase 1): PMID 23533280
- CRY1 (cryptochrome circadian regulator 1): PMID 26431207
- ERCC5 (ERCC excision repair 5, endonuclease): PMID 25483071
- FBH1 (F-box DNA helicase 1): PMID 22199232
- KAT2A (lysine acetyltransferase 2A): PMID 21987584
- KMT5A (lysine methyltransferase 5A): PMID 21035370
- OCA2 (OCA2 melanosomal transmembrane protein): PMID 30775435
- PCNA (proliferating cell nuclear antigen): PMID 20129063
- PDCD4 (programmed cell death 4): Through in vitro ubiquitination experiment, we proved that PDCD4 was degraded by DTL through ubiquitination; PMID 31409387
- POLD4 (DNA polymerase delta 4, accessory subunit): CRL4(Cdt2) is an E3 ligase that ubiquitinates and degrades p12 after UV treatment; PMID 24022480
- POLH (DNA polymerase eta): PMID 29208956
- SDE2 (spliceosome associated SDE2): PMID 27906959
- TDG (thymine DNA glycosylase): Thus physical interaction of TDG with PCNA through the PIP degron is required for targeting TDG to the CRL4(Cdt2) E3 ubiquitin ligase complex; PMID 24962565
- TP53 (tumor protein p53): DCX(DTL) plays a role in PCNA-dependent polyubiquitination of CDT1 and MDM2-dependent ubiquitiantion of TP53 in response to radiation-induced DNA damage and during DNA replication
